EPAS1
Organism: Homo sapiens
Identifier: Q99814
Protein name: Endothelial PAS domain-containing protein 1

Regulation collected from pathway and interaction resources:
1. EGLN1 (Egl nine homolog 1) activates EPAS1 [BioGRID, HINT, HPRD, InnateDB, IntAct, Lit-BM-17, SPIKE, Wang; PMID 19208626, 16407130, 17353276, 19147576, 30487161, 37449559, 38418569, 15474027, 23275444, 12788921]
2. EGLN3 (Prolyl hydroxylase EGLN3) activates EPAS1 [HINT, HPRD, InnateDB, Lit-BM-17, SPIKE, Wang; PMID 15474027, 17353276, 17684156, 23275444, 12788921]
3. PRKD1 (Serine/threonine-protein kinase D1) acts on EPAS1 [HPRD, PhosphoSite, Sparser, iPTMnet; PMID 17024177, 23707522, 33251216]
4. CSNK1D (Casein kinase I isoform delta) acts on EPAS1 [ELM, PhosphoSite; PMID 27686097, 34285132]
5. EGLN2 (Prolyl hydroxylase EGLN2) activates EPAS1 [HPRD, KEGG, SPIKE, Wang; PMID 15474027, 12788921]
6. HIF1AN (Hypoxia-inducible factor 1-alpha inhibitor) inhibits (majority of sources) or activates EPAS1 [SPIKE, Wang; PMID 12573436, 12080085]
7. MAPK3 (Mitogen-activated protein kinase 3) activates EPAS1 [PhosphoSite, SIGNOR; PMID 30962349, 35191554]
8. MAPK1 (Mitogen-activated protein kinase 1) activates EPAS1 [PhosphoSite, SIGNOR; PMID 35191554]
9. PDK1 ([Pyruvate dehydrogenase (acetyl-transferring)] kinase isozyme 1, mitochondrial) acts on EPAS1 [HPRD, PhosphoSite, SPIKE; PMID 17024177]
10. PDPK1 (3-phosphoinositide-dependent protein kinase 1) acts on EPAS1 [PhosphoSite, iPTMnet; PMID 17024177]
11. PIM1 (Serine/threonine-protein kinase pim-1) activates EPAS1 [SIGNOR; PMID 34211090]
12. Signalling regulators without a cited paper, each activates EPAS1: APEX1 [Wang]
13. E2F4 (Transcription factor E2F4) induces transcription of EPAS1 [DoRothEA-A, HTRI, HTRIdb, PAZAR, ReMap, DoRothEA confidence A; PMID 11799066, 17531812]
14. HIF3A (Hypoxia-inducible factor 3-alpha) represses transcription of EPAS1 [GEREDB, SIGNOR, TRRUST, DoRothEA confidence D; PMID 19755485, 21479871]
15. SP1 (Transcription factor Sp1) induces transcription of EPAS1 [ExTRI, NTNU.Curated, ReMap, DoRothEA confidence D; PMID 16394508, 17202795]
16. SP3 (Transcription factor Sp3) induces transcription of EPAS1 [ExTRI, NTNU.Curated; PMID 16394508, 17202795]
17. AR (Androgen receptor) regulates transcription of EPAS1 [HTRIdb; PMID 20610535]
18. HOXA1 (Homeobox protein Hox-A1) induces transcription of EPAS1 [TRRUST, DoRothEA confidence D; PMID 17213808]
19. RELA (Transcription factor p65) induces transcription of EPAS1 [HOCOMOCO, TRRUST, DoRothEA confidence A; PMID 20495570]
20. STAT3 (Signal transducer and activator of transcription 3) induces transcription of EPAS1 [ENCODE-proximal, ReMap, TRRUST, DoRothEA confidence B; PMID 23991099]
21. USF2 (Upstream stimulatory factor 2) induces transcription of EPAS1 [TRRUST, DoRothEA confidence D; PMID 23991099]
22. YY1 (Transcriptional repressor protein YY1) represses transcription of EPAS1 [ReMap, TRRUST, DoRothEA confidence A; PMID 19483472]
23. hsa-miR-145 targets the mRNA of EPAS1 [miRTarBase; PMID 23222716]
24. hsa-miR-17-5p targets the mRNA of EPAS1 [miRTarBase; PMID 24194900]
25. hsa-miR-185 targets the mRNA of EPAS1 [miRTarBase; PMID 22745131]
26. hsa-miR-20;hsa-miR-20a targets the mRNA of EPAS1 [miRTarBase; PMID 24194900]
27. hsa-miR-455-3p targets the mRNA of EPAS1 [miRTarBase; PMID 34230481]
28. hsa-miR-455-5p targets the mRNA of EPAS1 [miRTarBase; PMID 34230481]
29. Small molecules without a cited paper, each acts on EPAS1: 117947097 [CancerDrugsDB]
30. NEAT1 acts on EPAS1 [ncRDeathDB; PMID 25417700]
31. Phosphorylation at Thr324 by PRKD1 [HPRD, KEA, PhosphoSite, Sparser; PMID 17024177, 23707522, 33251216]; PDPK1 [PhosphoSite]; PDK1 [HPRD, PhosphoSite]
32. Phosphorylation at Ser383 by CSNK1D [PhosphoSite]
33. Phosphorylation at Ser435 by PIM1 [PhosphoSite, SIGNOR; PMID 34211090]
34. Phosphorylation at Ser484 by MAPK3 [SIGNOR; PMID 35191554]; MAPK1 [SIGNOR; PMID 35191554]
35. Phosphorylation at Thr528 by CSNK1D [PhosphoSite]
36. Phosphorylation at Ser672 by MAPK3 [PhosphoSite]; MAPK1 [PhosphoSite]
37. Binding partners, no direction known: APC [SPIKE; PMID 20936779]; ARNT [BioGRID, DIP, HINT, HPRD, IntAct, KEGG, Lit-BM-17, MPPI, SPIKE, Wang; PMID 15192019, 19129502, 32461361, 19196990, 23434853, 11018023, 14668441, 16181639, 19845609, 19950993, 23363003, 23796364, 25627682, 26160453, 26226049, 27595393, 27635045, 37403966, 9079689, 9113979, 9576906, 9704006, 23275444]; ARNT2 [Lit-BM-17, Wang; PMID 20211142, 23275444]; BMAL1 [HINT, HPRD, HuRI, Lit-BM-17, SPIKE; PMID 11018023, 9576906]; BMAL2 [HINT, HPRD, HuRI, SPIKE; PMID 11018023]; CPAP [KEGG]; CREBBP [KEGG, SPIKE, Wang; PMID 8917528]; EIF3E [HPRD, InnateDB, IntAct, Lit-BM-17; PMID 17324924]; EP300 [HPRD, SPIKE, Wang; PMID 15261140, 17145710, 8917528]; EPAS1 [HINT, Lit-BM-17; PMID 26226049, 23275444, 23661758]; FBP1 [DIP, IntAct; PMID 25043030]; IKBKG [HINT, SPIKE; PMID 15653678, 26500060]; MEF2C [SPIKE; PMID 20936779]; SMAD3 [BioGRID, HPRD, Lit-BM-17, SPIKE; PMID 21057546, 15231748, 25241761, 16189514]; TGFA [KEGG]; TGFB1 [KEGG]; VEGFD [KEGG]; VHL [BioGRID, HINT, HPRD, IntAct, LMPID, Lit-BM-17, SPIKE; PMID 17967880, 26735578, 10823831, 11292862, 17986458, 30135421, 30487161, 14691554, 10353251, 10878807, 11331613, 12604794, 15611064, 17339318, 21685897, 23401859, 25500545, 26342197]

Intercellular roles and location: intracellular, receptor